Organism: Homo sapiens

Complexes listed under this subunit:
1. [this subunit] x4 [PDB; PDB:5u78, PDB:8p7a]

Subunit: OSBPL8